A human gene variant entry

Variations:
* mutations; OmimVar: 600829

Networks:
* IgSF CAM signaling (nt06546)

Diseases:
* Opsismodysplasia (H01828)

The variant described above: SHIP2 mutation
KEGG variant 3636v1, Homo sapiens
Type: Loss of function
Gene: INPPL1  phosphatidylinositol 3,4,5-trisphosphate 5-phosphatase 2 isoform 2

References:
* Fradet A and Fitzgerald J. INPPL1 gene mutations in opsismodysplasia. J Hum Genet 62:135-140 (2017) PMID:27708270
